Relations of Homo sapiens VPS4B in Comparative Toxicogenomics Database, through Pathway Commons
Gene-to-gene relations here were derived automatically, often by joining two papers through a shared chemical. They need not mean that one gene acts on the other.

VPS4B has its expression controlled by INS [PMID 28628672].
VPS4B is affected by 2,2',4,4'-Tetrabromodiphenyl ether [PMID 31675489]; 2,4-dibromophenyl 2,4,6-tribromophenyl ether [PMID 31675489]; 3,3',5,5'-tetrabromobisphenol A [PMID 31675489]; 3-isobutyl-1-methyl-7H-xanthine [PMID 28628672]; CGP 52608 [PMID 28238834]; FR900359 [PMID 37730182]; acrylamide [PMID 32763439]; atrazine [PMID 22378314]; benzo[a]pyrene diol epoxide I [PMID 19150397, 26238291]; bisphenol A [PMID 28628672, 31675489, 34186270]; cobalt dichloride [PMID 19376846]; copper(II) sulfate [PMID 19549813]; coumarin [PMID 35688186]; decabromodiphenyl ether [PMID 31675489]; dexamethasone [PMID 28628672]; dicrotophos [PMID 28302478]; doxorubicin [PMID 29803840]; formaldehyde [PMID 23649840]; indometacin [PMID 28628672]; ivermectin [PMID 32959892]; leflunomide [PMID 28988120]; methyl methanesulfonate [PMID 23649840]; urethane [PMID 28818685].
VPS4B is in a complex with RORA.